WAPL: pathway-derived functional interactions
Reactome functional interaction network. Organism: Homo sapiens.

- WAPL is acted on by [catalysis, same complex, shared input] PLK1.
- WAPL is acted on by [catalysis] CCNB1, CCNB2, CDK1, ESCO1, ESCO2, ESPL1.
- WAPL is functionally linked, without direction, to [same complex, shared input] AHCTF1, AURKB, B9D2, BIRC5, BUB1, BUB1B, BUB3, CDC20, CDCA5, CDCA8, CENPA, CENPC, CENPE, CENPF, CENPH, CENPI, CENPK, CENPL, CENPM, CENPN, CENPO, CENPP, CENPQ, CENPS, CENPT, CENPU, CKAP5, CLASP1, CLASP2, CLIP1, DSN1, DYNC1H1, DYNC1I1, DYNC1I2, DYNC1LI1, DYNC1LI2, DYNLL1, DYNLL2, ERCC6L, INCENP, ITGB3BP, KIF18A, KIF2A, KIF2B, KIF2C, KNL1, KNTC1, MAD1L1, MAD2L1, MAPRE1, MAU2, MIS12, NDC80, NDE1, NDEL1, NIPBL, NSL1, NUDC, NUF2, NUP107, NUP133, NUP160, NUP37, NUP43, NUP85, NUP98, PAFAH1B1, PDS5A, PDS5B, PMF1, PPP1CC, RAD21, RANBP2, RANGAP1, RCC2, RPS27, SEC13, SEH1L, SGO1, SGO2, SKA1, SKA2, SMC1A, SMC3, SPC24, SPC25, SPDL1, STAG1, STAG2, TAOK1, XPO1, ZW10, ZWILCH, ZWINT.